Organism: Escherichia coli O7:K1 (strain IAI39 / ExPEC)

Sub-pathway: AMP from ADP
Step 1 of 1: Adenylate kinase, gene adk (ECIAI39_0197), UniProt B7NIF6, EC 2.7.4.3
  AMP + ATP = 2 ADP [RHEA:12973]
  Location: Cytoplasm
  Evidence for the pathway: by sequence model

Sub-pathway: AMP from adenine
Step 1 of 1: Adenine phosphoribosyltransferase, gene apt (ECIAI39_0202), UniProt B7NIG1, EC 2.4.2.7
  AMP + diphosphate = 5-phospho-alpha-D-ribose 1-diphosphate + adenine [RHEA:16609]
  Location: Cytoplasm
  Function: Catalyzes a salvage reaction resulting in the formation of AMP, that is energically less costly than de novo synthesis.
  Evidence for the pathway: by sequence model

Pathway: AMP biosynthesis via salvage pathway (purine metabolism) in Escherichia coli O7:K1 (strain IAI39 / ExPEC).
